CTP biosynthesis via de novo pathway in Metallosphaera sedula (strain ATCC 51363 / DSM 5348 / JCM 9185 / NBRC 15509 / TH2)

Class: Pyrimidine metabolism

Sub-pathway: UDP from UMP (UMPK route)
Step 1 of 1: Uridylate kinase, gene pyrH (Msed_1763), UniProt A4YHL6, EC 2.7.4.22
  UMP + ATP = UDP + ADP [RHEA:24400]
  Regulation: Inhibited by UTP.
  Location: Cytoplasm
  Evidence for the pathway: by sequence model
